MNXR196238: reaction in the MetaNetX namespace

Reaction: NADH (MNXM10) + 2-hydroxy-5-methylquinone (MNXM1370744) + 2 H(+) (MNXM1) = 2,4,5-Trihydroxytoluene (MNXM6675) + NAD(+) (MNXM8)
Mass and charge balanced.
EC numbers: 1.1.1.-

The same reaction in each source database:
- KEGG R09236: 2-Hydroxy-5-methylquinone + NADH + H+ <=> 2,4,5-Trihydroxytoluene + NAD+
- MetaCyc RXN-8822: 2 H+ + 2-hydroxy-5-methylquinone + NADH => 2,4,5-trihydroxytoluene + NAD+
